Pseudoconhydrine
KEGG compound C10168

Properties
* Formula: C8H17NO
* Exact mass: 143.1310
* Mol weight: 143.23

Classification
* Phytochemical compounds > Alkaloids > Alkaloids derived from lysine > Piperidine alkaloids
* Natural toxins > Phytotoxins > Alkaloids > Piperidine alkaloids

Cross-references
* CAS: 140-55-6
* PubChem: 12354
* KNApSAcK: C00002068
* NIKKAJI: J822.172C
